Relations of Homo sapiens ZNF106 in Comparative Toxicogenomics Database, through Pathway Commons
Gene-to-gene relations here were derived automatically, often by joining two papers through a shared chemical. They need not mean that one gene acts on the other.

ZNF106 has its state changed by AQP7 [PMID 11972053, 32406909]; AQP9 [PMID 11972053, 19341753, 32406909]; AS3MT [PMID 28537708, 32406909]; CTSL [PMID 23968587, 32406909]; GSTO1 [PMID 16930657, 32406909]; PNP [PMID 12928150, 19248796, 32406909]; SLCO1B1 [PMID 16479312, 32406909].
ZNF106 is affected by 2-methylcholine [PMID 21179406]; Aflatoxin B2 alpha [PMID 30157460]; CGP 52608 [PMID 28238834]; FR900359 [PMID 37730182]; Resveratrol [PMID 23557933]; acrylamide [PMID 32763439]; aflatoxin B1 [PMID 30157460]; all-trans-retinoic acid [PMID 33167477]; arsenite(3-) [PMID 32406909]; bisphenol A [PMID 29275510]; caffeine [PMID 35688186]; carbamazepine [PMID 25979313]; coumarin [PMID 35688186]; dicrotophos [PMID 28302478]; doxorubicin [PMID 29803840]; lead(0) [PMID 22313790]; nickel dichloride [PMID 17312168]; paracetamol [PMID 21420995, 22230336]; ribonucleotide; testosterone [PMID 33359661]; valproic acid [PMID 25979313].
ZNF106 is in a complex with G3BP1; RORA.